Glutamic Acid (part 1 of 2)
Mus musculus, Comparative Toxicogenomics Database, MeSH D018698

Glutamic Acid results in decreased expression of protein:
- Gpx4, Hmox1, Slc40a1 (PMID 31698019)
- Prdx6 (PMID 26447207)

Glutamic Acid results in increased phosphorylation of protein:
- Akt1, Mapk1, Mapk3 (PMID 27543109)

Glutamic Acid results in increased expression of protein:
- Acsl4, Ptgs2 (PMID 31698019)

Glutamic Acid results in increased activity of protein:
- Casp3 (PMID 27654887)
- Trpm4 (PMID 25047048)

Glutamic Acid results in decreased expression of mRNA:
- Gpx4 (PMID 31698019)
- Prdx6 (PMID 26447207)

Glutamic Acid affects the localization of protein:
- Nfe2l2 (PMID 31698019)

Glutamic Acid results in increased expression of mRNA:
- Ptgs2 (PMID 31698019)

Interactions in context:
- gastrodin inhibits the reaction [Glutamic Acid results in increased expression of ACSL4 protein] (PMID 31698019)
- [3-cyano-N-(1,3-diphenyl-1H-pyrazol-5-yl)benzamide co-treated with Glutamic Acid] results in increased phosphorylation of AKT1 protein (PMID 27543109)
- 6-methyl-2-(phenylethynyl)pyridine inhibits the reaction [[3-cyano-N-(1,3-diphenyl-1H-pyrazol-5-yl)benzamide co-treated with Glutamic Acid] results in increased phosphorylation of AKT1 protein] (PMID 27543109)
- 6-methyl-2-(phenylethynyl)pyridine inhibits the reaction [[cyclohexyl carbamic acid 3'-carbamoylbiphenyl-3-yl ester co-treated with Glutamic Acid] results in increased phosphorylation of AKT1 protein] (PMID 27543109)
- 6-methyl-2-(phenylethynyl)pyridine inhibits the reaction [[JZL 184 co-treated with Glutamic Acid] results in increased phosphorylation of AKT1 protein] (PMID 27543109)
- AM 251 inhibits the reaction [[3-cyano-N-(1,3-diphenyl-1H-pyrazol-5-yl)benzamide co-treated with Glutamic Acid] results in increased phosphorylation of AKT1 protein] (PMID 27543109)
- AM 251 inhibits the reaction [[cyclohexyl carbamic acid 3'-carbamoylbiphenyl-3-yl ester co-treated with Glutamic Acid] results in increased phosphorylation of AKT1 protein] (PMID 27543109)
- AM 251 inhibits the reaction [[JZL 184 co-treated with Glutamic Acid] results in increased phosphorylation of AKT1 protein] (PMID 27543109)
- CNR1 protein affects the reaction [Glutamic Acid results in increased phosphorylation of AKT1 protein] (PMID 27543109)
- [cyclohexyl carbamic acid 3'-carbamoylbiphenyl-3-yl ester co-treated with Glutamic Acid] results in increased phosphorylation of AKT1 protein (PMID 27543109)
- GRM5 protein affects the reaction [[3-cyano-N-(1,3-diphenyl-1H-pyrazol-5-yl)benzamide co-treated with Glutamic Acid] results in increased phosphorylation of AKT1 protein] (PMID 27543109)
- GRM5 protein affects the reaction [[cyclohexyl carbamic acid 3'-carbamoylbiphenyl-3-yl ester co-treated with Glutamic Acid] results in increased phosphorylation of AKT1 protein] (PMID 27543109)
- GRM5 protein affects the reaction [Glutamic Acid results in increased phosphorylation of AKT1 protein] (PMID 27543109)
- GRM5 protein affects the reaction [[JZL 184 co-treated with Glutamic Acid] results in increased phosphorylation of AKT1 protein] (PMID 27543109)
- [JZL 184 co-treated with Glutamic Acid] results in increased phosphorylation of AKT1 protein (PMID 27543109)
- [APP protein mutant form co-treated with PSEN1 protein mutant form] results in decreased abundance of Glutamic Acid (PMID 39172838)
- PF-06840003 inhibits the reaction [[APP protein mutant form co-treated with PSEN1 protein mutant form] results in decreased abundance of Glutamic Acid] (PMID 39172838)
- Dronabinol inhibits the reaction [Glutamic Acid results in increased activity of CASP3 protein] (PMID 27654887)
- CNR1 protein affects the reaction [Glutamic Acid results in increased phosphorylation of MAPK1 protein] (PMID 27543109)
- CNR1 protein affects the reaction [Glutamic Acid results in increased phosphorylation of MAPK3 protein] (PMID 27543109)
- GOT1L1 protein affects the abundance of Glutamic Acid (PMID 25287256)
- gastrodin inhibits the reaction [Glutamic Acid results in decreased expression of GPX4 mRNA] (PMID 31698019)
- gastrodin inhibits the reaction [Glutamic Acid results in decreased expression of GPX4 protein] (PMID 31698019)
- GRM5 protein affects the reaction [[3-cyano-N-(1,3-diphenyl-1H-pyrazol-5-yl)benzamide co-treated with Glutamic Acid] results in increased phosphorylation of MAPK1 protein] (PMID 27543109)
- GRM5 protein affects the reaction [[3-cyano-N-(1,3-diphenyl-1H-pyrazol-5-yl)benzamide co-treated with Glutamic Acid] results in increased phosphorylation of MAPK3 protein] (PMID 27543109)
- GRM5 protein affects the reaction [[cyclohexyl carbamic acid 3'-carbamoylbiphenyl-3-yl ester co-treated with Glutamic Acid] results in increased phosphorylation of MAPK1 protein] (PMID 27543109)
- GRM5 protein affects the reaction [[cyclohexyl carbamic acid 3'-carbamoylbiphenyl-3-yl ester co-treated with Glutamic Acid] results in increased phosphorylation of MAPK3 protein] (PMID 27543109)
- GRM5 protein affects the reaction [Glutamic Acid results in increased phosphorylation of MAPK1 protein] (PMID 27543109)
- GRM5 protein affects the reaction [Glutamic Acid results in increased phosphorylation of MAPK3 protein] (PMID 27543109)
- GRM5 protein affects the reaction [[JZL 184 co-treated with Glutamic Acid] results in increased phosphorylation of MAPK1 protein] (PMID 27543109)
- GRM5 protein affects the reaction [[JZL 184 co-treated with Glutamic Acid] results in increased phosphorylation of MAPK3 protein] (PMID 27543109)
- GRM5 protein affects the susceptibility to Glutamic Acid (PMID 27543109)
- gastrodin inhibits the reaction [Glutamic Acid results in decreased expression of HMOX1 protein] (PMID 31698019)
- ITPR3 mutant form affects the metabolism of Glutamic Acid (PMID 32853769)
- [TNF protein co-treated with Glutamic Acid] results in increased activity of MAP3K7 protein (PMID 36912451)
- [3-cyano-N-(1,3-diphenyl-1H-pyrazol-5-yl)benzamide co-treated with Glutamic Acid] results in increased phosphorylation of MAPK1 protein (PMID 27543109)
- 6-methyl-2-(phenylethynyl)pyridine inhibits the reaction [[3-cyano-N-(1,3-diphenyl-1H-pyrazol-5-yl)benzamide co-treated with Glutamic Acid] results in increased phosphorylation of MAPK1 protein] (PMID 27543109)
- 6-methyl-2-(phenylethynyl)pyridine inhibits the reaction [[cyclohexyl carbamic acid 3'-carbamoylbiphenyl-3-yl ester co-treated with Glutamic Acid] results in increased phosphorylation of MAPK1 protein] (PMID 27543109)
- 6-methyl-2-(phenylethynyl)pyridine inhibits the reaction [[JZL 184 co-treated with Glutamic Acid] results in increased phosphorylation of MAPK1 protein] (PMID 27543109)
- AM 251 inhibits the reaction [[3-cyano-N-(1,3-diphenyl-1H-pyrazol-5-yl)benzamide co-treated with Glutamic Acid] results in increased phosphorylation of MAPK1 protein] (PMID 27543109)
- AM 251 inhibits the reaction [[cyclohexyl carbamic acid 3'-carbamoylbiphenyl-3-yl ester co-treated with Glutamic Acid] results in increased phosphorylation of MAPK1 protein] (PMID 27543109)
- AM 251 inhibits the reaction [[JZL 184 co-treated with Glutamic Acid] results in increased phosphorylation of MAPK1 protein] (PMID 27543109)
- [cyclohexyl carbamic acid 3'-carbamoylbiphenyl-3-yl ester co-treated with Glutamic Acid] results in increased phosphorylation of MAPK1 protein (PMID 27543109)
- [JZL 184 co-treated with Glutamic Acid] results in increased phosphorylation of MAPK1 protein (PMID 27543109)
- [3-cyano-N-(1,3-diphenyl-1H-pyrazol-5-yl)benzamide co-treated with Glutamic Acid] results in increased phosphorylation of MAPK3 protein (PMID 27543109)
- 6-methyl-2-(phenylethynyl)pyridine inhibits the reaction [[3-cyano-N-(1,3-diphenyl-1H-pyrazol-5-yl)benzamide co-treated with Glutamic Acid] results in increased phosphorylation of MAPK3 protein] (PMID 27543109)
- 6-methyl-2-(phenylethynyl)pyridine inhibits the reaction [[cyclohexyl carbamic acid 3'-carbamoylbiphenyl-3-yl ester co-treated with Glutamic Acid] results in increased phosphorylation of MAPK3 protein] (PMID 27543109)
- 6-methyl-2-(phenylethynyl)pyridine inhibits the reaction [[JZL 184 co-treated with Glutamic Acid] results in increased phosphorylation of MAPK3 protein] (PMID 27543109)
- AM 251 inhibits the reaction [[3-cyano-N-(1,3-diphenyl-1H-pyrazol-5-yl)benzamide co-treated with Glutamic Acid] results in increased phosphorylation of MAPK3 protein] (PMID 27543109)
- AM 251 inhibits the reaction [[cyclohexyl carbamic acid 3'-carbamoylbiphenyl-3-yl ester co-treated with Glutamic Acid] results in increased phosphorylation of MAPK3 protein] (PMID 27543109)
- AM 251 inhibits the reaction [[JZL 184 co-treated with Glutamic Acid] results in increased phosphorylation of MAPK3 protein] (PMID 27543109)
- [cyclohexyl carbamic acid 3'-carbamoylbiphenyl-3-yl ester co-treated with Glutamic Acid] results in increased phosphorylation of MAPK3 protein (PMID 27543109)
- [JZL 184 co-treated with Glutamic Acid] results in increased phosphorylation of MAPK3 protein (PMID 27543109)
- gastrodin affects the reaction [Glutamic Acid affects the localization of NFE2L2 protein] (PMID 31698019)
- gastrodin inhibits the reaction [Glutamic Acid results in increased expression of PTGS2 mRNA] (PMID 31698019)
- gastrodin inhibits the reaction [Glutamic Acid results in increased expression of PTGS2 protein] (PMID 31698019)
- gastrodin inhibits the reaction [Glutamic Acid results in decreased expression of SLC40A1 protein] (PMID 31698019)
- 9-phenanthrol inhibits the reaction [Glutamic Acid results in increased activity of TRPM4 protein] (PMID 25047048)
- YWHAG protein affects the reaction [Glutamic Acid results in increased activity of TRPM4 protein] (PMID 25047048)

Effects on cell and tissue processes:
- [bisphenol A affects amino acid biosynthetic process] which results in decreased abundance of Glutamic Acid, in Liver (PMID 31778932)
- [Dietary Fats affects amino acid biosynthetic process] which results in decreased abundance of Glutamic Acid, in Serum (PMID 33070067)
- [endosulfan sulfate affects amino acid biosynthetic process] which results in decreased abundance of Glutamic Acid, in Serum (PMID 33070067)
- [methylone affects amino acid biosynthetic process] which results in increased abundance of Glutamic Acid, in Hepatocytes, Cells, Cultured (PMID 31494693)
- [bisphenol A affects amino acid metabolic process] which results in decreased abundance of Glutamic Acid, in Plasma (PMID 36432690)
- [[bisphenol A co-treated with Resveratrol co-treated with Corn Oil] affects amino acid metabolic process] which results in decreased abundance of Glutamic Acid, in Plasma (PMID 36432690)
- [Cadmium affects amino acid metabolic process] which results in increased abundance of Glutamic Acid, in Lung (PMID 27401458)
- [Doxorubicin affects amino acid metabolic process] which results in increased abundance of Glutamic Acid, in Heart (PMID 36100043)
- [Podophyllotoxin affects amino acid metabolic process] which results in decreased abundance of Glutamic Acid, in Heart (PMID 39706312)
- [[Vehicle Emissions results in increased abundance of Particulate Matter] which affects amino acid metabolic process] which results in increased abundance of Glutamic Acid, in Myocytes, Cardiac, Cell Line (PMID 36246901)
- Glutamic Acid results in increased apoptotic process, in Hippocampus, Cell Line, Transformed (PMID 26447207)
- PRDX6 protein inhibits the reaction [Glutamic Acid results in increased apoptotic process], in Hippocampus, Cell Line, Transformed (PMID 26447207)
- Dizocilpine Maleate inhibits the reaction [Glutamic Acid results in increased behavioral response to chemical pain], in Foot (PMID 31400342)
- Glutamic Acid results in increased behavioral response to chemical pain, in Foot (PMID 31400342)
- Organoselenium Compounds inhibits the reaction [Glutamic Acid results in increased behavioral response to chemical pain], in Foot (PMID 31400342)
- artepillin C inhibits the reaction [Glutamic Acid results in increased calcium ion import], in Hippocampus, Cell Line, Intracellular Space (PMID 31299294)
- Glutamic Acid results in increased calcium ion import, in Hippocampus, Cell Line, Intracellular Space (PMID 31299294)
- kaempferide inhibits the reaction [Glutamic Acid results in increased calcium ion import], in Hippocampus, Cell Line, Intracellular Space (PMID 31299294)
- kaempferol inhibits the reaction [Glutamic Acid results in increased calcium ion import], in Hippocampus, Cell Line, Intracellular Space (PMID 31299294)
- 2-(2-amino-3-methoxyphenyl)-4H-1-benzopyran-4-one inhibits the reaction [3-cyano-N-(1,3-diphenyl-1H-pyrazol-5-yl)benzamide inhibits the reaction [Glutamic Acid results in increased cell death]], in Embryo, Mammalian, Corpus Striatum, Neurons, Cells, Cultured (PMID 27543109)
- 2-(2-amino-3-methoxyphenyl)-4H-1-benzopyran-4-one inhibits the reaction [cyclohexyl carbamic acid 3'-carbamoylbiphenyl-3-yl ester inhibits the reaction [Glutamic Acid results in increased cell death]], in Embryo, Mammalian, Corpus Striatum, Neurons, Cells, Cultured (PMID 27543109)
- 2-(2-amino-3-methoxyphenyl)-4H-1-benzopyran-4-one inhibits the reaction [JZL 184 inhibits the reaction [Glutamic Acid results in increased cell death]], in Embryo, Mammalian, Corpus Striatum, Neurons, Cells, Cultured (PMID 27543109)
- 2-(4-morpholinyl)-8-phenyl-4H-1-benzopyran-4-one inhibits the reaction [3-cyano-N-(1,3-diphenyl-1H-pyrazol-5-yl)benzamide inhibits the reaction [Glutamic Acid results in increased cell death]], in Embryo, Mammalian, Corpus Striatum, Neurons, Cells, Cultured (PMID 27543109)
- 2-(4-morpholinyl)-8-phenyl-4H-1-benzopyran-4-one inhibits the reaction [cyclohexyl carbamic acid 3'-carbamoylbiphenyl-3-yl ester inhibits the reaction [Glutamic Acid results in increased cell death]], in Embryo, Mammalian, Corpus Striatum, Neurons, Cells, Cultured (PMID 27543109)
- 2-(4-morpholinyl)-8-phenyl-4H-1-benzopyran-4-one inhibits the reaction [JZL 184 inhibits the reaction [Glutamic Acid results in increased cell death]], in Embryo, Mammalian, Corpus Striatum, Neurons, Cells, Cultured (PMID 27543109)
- 3-cyano-N-(1,3-diphenyl-1H-pyrazol-5-yl)benzamide inhibits the reaction [Glutamic Acid results in increased cell death], in Embryo, Mammalian, Corpus Striatum, Neurons, Cells, Cultured (PMID 27543109)
- 6-methyl-2-(phenylethynyl)pyridine inhibits the reaction [3-cyano-N-(1,3-diphenyl-1H-pyrazol-5-yl)benzamide inhibits the reaction [Glutamic Acid results in increased cell death]], in Embryo, Mammalian, Corpus Striatum, Neurons, Cells, Cultured (PMID 27543109)
- 6-methyl-2-(phenylethynyl)pyridine inhibits the reaction [anandamide inhibits the reaction [Glutamic Acid results in increased cell death]], in Embryo, Mammalian, Corpus Striatum, Neurons, Cells, Cultured (PMID 27543109)
- 6-methyl-2-(phenylethynyl)pyridine inhibits the reaction [arachidonyl-2-chloroethylamide inhibits the reaction [Glutamic Acid results in increased cell death]], in Embryo, Mammalian, Corpus Striatum, Neurons, Cells, Cultured (PMID 27543109)
- 6-methyl-2-(phenylethynyl)pyridine inhibits the reaction [cyclohexyl carbamic acid 3'-carbamoylbiphenyl-3-yl ester inhibits the reaction [Glutamic Acid results in increased cell death]], in Embryo, Mammalian, Corpus Striatum, Neurons, Cells, Cultured (PMID 27543109)
- 6-methyl-2-(phenylethynyl)pyridine inhibits the reaction [glyceryl 2-arachidonate inhibits the reaction [Glutamic Acid results in increased cell death]], in Embryo, Mammalian, Corpus Striatum, Neurons, Cells, Cultured (PMID 27543109)
- 6-methyl-2-(phenylethynyl)pyridine inhibits the reaction [JZL 184 inhibits the reaction [Glutamic Acid results in increased cell death]], in Embryo, Mammalian, Corpus Striatum, Neurons, Cells, Cultured (PMID 27543109)
- AM 251 inhibits the reaction [3-cyano-N-(1,3-diphenyl-1H-pyrazol-5-yl)benzamide inhibits the reaction [Glutamic Acid results in increased cell death]], in Embryo, Mammalian, Corpus Striatum, Neurons, Cells, Cultured (PMID 27543109)
- AM 251 inhibits the reaction [anandamide inhibits the reaction [Glutamic Acid results in increased cell death]], in Embryo, Mammalian, Corpus Striatum, Neurons, Cells, Cultured (PMID 27543109)
- AM 251 inhibits the reaction [arachidonyl-2-chloroethylamide inhibits the reaction [Glutamic Acid results in increased cell death]], in Embryo, Mammalian, Corpus Striatum, Neurons, Cells, Cultured (PMID 27543109)
- AM 251 inhibits the reaction [cyclohexyl carbamic acid 3'-carbamoylbiphenyl-3-yl ester inhibits the reaction [Glutamic Acid results in increased cell death]], in Embryo, Mammalian, Corpus Striatum, Neurons, Cells, Cultured (PMID 27543109)
- AM 251 inhibits the reaction [glyceryl 2-arachidonate inhibits the reaction [Glutamic Acid results in increased cell death]], in Embryo, Mammalian, Corpus Striatum, Neurons, Cells, Cultured (PMID 27543109)
- AM 251 inhibits the reaction [JZL 184 inhibits the reaction [Glutamic Acid results in increased cell death]], in Embryo, Mammalian, Corpus Striatum, Neurons, Cells, Cultured (PMID 27543109)
- anandamide inhibits the reaction [Glutamic Acid results in increased cell death], in Embryo, Mammalian, Corpus Striatum, Neurons, Cells, Cultured (PMID 27543109)
- arachidonyl-2-chloroethylamide inhibits the reaction [Glutamic Acid results in increased cell death], in Embryo, Mammalian, Corpus Striatum, Neurons, Cells, Cultured (PMID 27543109)
- artepillin C inhibits the reaction [Glutamic Acid results in increased cell death], in Hippocampus, Cell Line (PMID 31299294)
- CNR1 protein affects the reaction [3-cyano-N-(1,3-diphenyl-1H-pyrazol-5-yl)benzamide inhibits the reaction [Glutamic Acid results in increased cell death]], in Embryo, Mammalian, Corpus Striatum, Neurons, Cells, Cultured (PMID 27543109)
- CNR1 protein affects the reaction [cyclohexyl carbamic acid 3'-carbamoylbiphenyl-3-yl ester inhibits the reaction [Glutamic Acid results in increased cell death]], in Embryo, Mammalian, Corpus Striatum, Neurons, Cells, Cultured (PMID 27543109)
- CNR1 protein affects the reaction [JZL 184 inhibits the reaction [Glutamic Acid results in increased cell death]], in Embryo, Mammalian, Corpus Striatum, Neurons, Cells, Cultured (PMID 27543109)
- cyclohexyl carbamic acid 3'-carbamoylbiphenyl-3-yl ester inhibits the reaction [Glutamic Acid results in increased cell death], in Embryo, Mammalian, Corpus Striatum, Neurons, Cells, Cultured (PMID 27543109)
- gastrodin inhibits the reaction [Glutamic Acid results in increased cell death], in Hippocampus, Neurons, Cell Line (PMID 31698019)
- Glutamic Acid results in increased cell death, in Hippocampus, Cell Line (PMID 31299294)
- Glutamic Acid results in increased cell death, in Hippocampus, Neurons, Cell Line (PMID 31698019)
- Glutamic Acid results in increased cell death, in Embryo, Mammalian, Corpus Striatum, Neurons, Cells, Cultured (PMID 27543109)
- glyceryl 2-arachidonate inhibits the reaction [Glutamic Acid results in increased cell death], in Embryo, Mammalian, Corpus Striatum, Neurons, Cells, Cultured (PMID 27543109)
- GRM5 protein affects the reaction [3-cyano-N-(1,3-diphenyl-1H-pyrazol-5-yl)benzamide inhibits the reaction [Glutamic Acid results in increased cell death]], in Embryo, Mammalian, Corpus Striatum, Neurons, Cells, Cultured (PMID 27543109)
- GRM5 protein affects the reaction [cyclohexyl carbamic acid 3'-carbamoylbiphenyl-3-yl ester inhibits the reaction [Glutamic Acid results in increased cell death]], in Embryo, Mammalian, Corpus Striatum, Neurons, Cells, Cultured (PMID 27543109)
- GRM5 protein affects the reaction [Glutamic Acid results in increased cell death], in Embryo, Mammalian, Corpus Striatum, Neurons, Cells, Cultured (PMID 27543109)
- GRM5 protein affects the reaction [JZL 184 inhibits the reaction [Glutamic Acid results in increased cell death]], in Embryo, Mammalian, Corpus Striatum, Neurons, Cells, Cultured (PMID 27543109)
- [GRM5 protein affects the susceptibility to Glutamic Acid] which affects cell death, in Embryo, Mammalian, Corpus Striatum, Neurons, Cells, Cultured (PMID 27543109)
- JZL 184 inhibits the reaction [cyclohexyl carbamic acid 3'-carbamoylbiphenyl-3-yl ester inhibits the reaction [Glutamic Acid results in increased cell death]], in Embryo, Mammalian, Corpus Striatum, Neurons, Cells, Cultured (PMID 27543109)
- JZL 184 inhibits the reaction [Glutamic Acid results in increased cell death], in Embryo, Mammalian, Corpus Striatum, Neurons, Cells, Cultured (PMID 27543109)
- kaempferide inhibits the reaction [Glutamic Acid results in increased cell death], in Hippocampus, Cell Line (PMID 31299294)
- kaempferol inhibits the reaction [Glutamic Acid results in increased cell death], in Hippocampus, Cell Line (PMID 31299294)
- PIK3CG protein affects the reaction [3-cyano-N-(1,3-diphenyl-1H-pyrazol-5-yl)benzamide inhibits the reaction [Glutamic Acid results in increased cell death]], in Embryo, Mammalian, Corpus Striatum, Neurons, Cells, Cultured (PMID 27543109)
- PIK3CG protein affects the reaction [cyclohexyl carbamic acid 3'-carbamoylbiphenyl-3-yl ester inhibits the reaction [Glutamic Acid results in increased cell death]], in Embryo, Mammalian, Corpus Striatum, Neurons, Cells, Cultured (PMID 27543109)
- PIK3CG protein affects the reaction [JZL 184 inhibits the reaction [Glutamic Acid results in increased cell death]], in Embryo, Mammalian, Corpus Striatum, Neurons, Cells, Cultured (PMID 27543109)
- Glutamic Acid affects cellular calcium ion homeostasis, in Corpus Striatum, Neurons, Cells, Cultured, Intracellular Space (PMID 27543109)
- gastrodin inhibits the reaction [Glutamic Acid affects cellular iron ion homeostasis], in Hippocampus, Neurons, Cell Line (PMID 31698019)
- Glutamic Acid affects cellular iron ion homeostasis, in Hippocampus, Neurons, Cell Line (PMID 31698019)
- 9-phenanthrol inhibits the reaction [Glutamic Acid results in decreased cellular metabolic process], in Hippocampus, Neurons, Cell Line, Transformed (PMID 25047048)
- Acetylcysteine inhibits the reaction [Glutamic Acid results in decreased cellular metabolic process], in Hippocampus, Neurons, Cell Line, Transformed (PMID 37777167)
- cannabigerol inhibits the reaction [Glutamic Acid results in decreased cellular metabolic process], in Hippocampus, Neurons, Cell Line, Transformed (PMID 22971837)
- Deferoxamine inhibits the reaction [Glutamic Acid results in decreased cellular metabolic process], in Hippocampus, Neurons, Cell Line (PMID 31698019)
- Dronabinol inhibits the reaction [Glutamic Acid results in decreased cellular metabolic process], in Fetus, Mesencephalon, Cells, Cultured (PMID 27654887)
- Dronabinol inhibits the reaction [Glutamic Acid results in decreased cellular metabolic process], in Neurons, Cell Line, Tumor (PMID 27654887)
- ferrostatin-1 inhibits the reaction [Glutamic Acid results in decreased cellular metabolic process], in Hippocampus, Neurons, Cell Line (PMID 31698019)
